A KEGG reference pathway (all organisms)

Compounds:
* 10-Hydroxycarbazepine (C07493)
* Phenylethylmalonamide (C07499)
* Nirvanol (C14916)
* Fluorofelbamate (C15341)

The pathway described above: Anticonvulsants
KEGG reference pathway map07033
Class: Pathway map

References:
* Sano T et al. [Medicinal Chemistry, an Introduction (7th ed)] (In Japanese) Nankodo (2002)
* Walter S. Drug Discovery: A History Wiley (2005)
* Tanaka C and Kato R (eds). [New Pharmacology (4th ed)] (In Japanese) Nankodo (2002)
* Stepien K et al. Profile of anticonvulsant activity and neuroprotective effects of novel and potential antiepileptic drugs--an update. Pharmacol Rep 57:719-33 (2005)
* Bialer M. New antiepileptic drugs currently in clinical trials: is there a strategy in their development? Ther Drug Monit 24:85-90 (2002) doi:10.1097/00007691-200202000-00015
* Aiken SP and Brown WM. Treatment of epilepsy: existing therapies and future developments. Front Biosci 5:E124-52 (2000) doi:10.2741/aiken
* Loscher W and Schmidt D. Experimental and clinical evidence for loss of effect (tolerance) during prolonged treatment with antiepileptic drugs. Epilepsia 47:1253-84 (2006) doi:10.1111/j.1528-1167.2006.00607.x
* PubMed ids linked to this entry: 11056076, 11805728, 16382190, 16922870
